A lipid-related gene of Homo sapiens (LIPID MAPS Proteome Database).

EC Number: 1.14.15.4
Summary: This gene encodes a member of the cytochrome P450 superfamily of enzymes. The cytochrome P450 proteins are monooxygenases which catalyze many reactions involved in drug metabolism and synthesis of cholesterol, steroids and other lipids. This protein localizes to the mitochondrial inner membrane and is involved in the conversion of progesterone to cortisol in the adrenal cortex. Mutations in this gene cause congenital adrenal hyperplasia due to 11-beta-hydroxylase deficiency. Transcript variants encoding different isoforms have been noted for this gene. [provided by RefSeq, Jul 2008]
Catalytic Activity: A steroid + 2 reduced adrenodoxin + O(2) + 2 H(+) = an 11-beta- hydroxysteroid + 2 oxidized adrenodoxin + H(2)O.
Cofactor: Name=heme; Xref=ChEBI
Disease: Adrenal hyperplasia 4 (AH4) [MIM
Disease: Familial hyperaldosteronism 1 (FH1) [MIM
Function: Has steroid 11-beta-hydroxylase activity. In addition to this activity, the 18 or 19-hydroxylation of steroids and the aromatization of androstendione to estrone have also been ascribed to cytochrome P450 XIB.
Similarity: Belongs to the cytochrome P450 family.
Subcellular Location: Mitochondrion membrane.
KEGG pathways: Steroid hormone biosynthesis
BioCyc pathways: mineralocorticoid biosynthesis
GO function: heme binding (IC); iron ion binding (IEA); steroid 11-beta-monooxygenase activity (IDA)
GO process: aldosterone biosynthetic process (IMP); C21-steroid hormone biosynthetic process (IDA); cellular response to hormone stimulus (IEP); cellular response to potassium ion (IEP); cortisol biosynthetic process (IMP); glucocorticoid biosynthetic process (TAS); glucose homeostasis (TAS); immune response (TAS); mineralocorticoid biosynthetic process (TAS); regulation of blood pressure (IMP); small molecule metabolic process (TAS); steroid metabolic process (TAS); sterol metabolic process (TAS); xenobiotic metabolic process (TAS)
GO component: mitochondrial inner membrane (TAS); mitochondrion (IDA)
Domains: Cytochrome P450; Cytochrome P450, conserved site; Cytochrome P450, mitochondrial

The entry described above is CYP11B1, cytochrome P450, family 11, subfamily B, polypeptide 1 (Homo sapiens).